Pathway: protein lipoylation via endogenous pathway
Organism: Mycolicibacterium smegmatis (strain ATCC 700084 / mc(2)155) (Mycobacterium smegmatis)

Class: Protein modification

Sub-pathway: protein N(6)-(lipoyl)lysine from octanoyl-[acyl-carrier-protein]
Step 1 of 2: Octanoyltransferase, gene lipB (MSMEG_4285), UniProt A0R074, EC 2.3.1.181
  octanoyl-[ACP] + L-lysyl-[protein] = N(6)-octanoyl-L-lysyl-[protein] + holo-[ACP] + H(+) [RHEA:17665]
  Location: Cytoplasm
  Evidence for the pathway: by sequence model
Step 2 of 2: Lipoyl synthase, gene lipA (MSMEG_4286), UniProt A0R075, EC 2.8.1.8
  [[Fe-S] cluster scaffold protein carrying a second [4Fe-4S](2+) cluster] + N(6)-octanoyl-L-lysyl-[protein] + 2 oxidized [2Fe-2S]-[ferredoxin] + 2 S-adenosyl-L-methionine + 4 H(+) = [[Fe-S] cluster scaffold protein] + N(6)-[(R)-dihydrolipoyl]-L-lysyl-[protein] + 4 Fe(3+) + 2 hydrogen sulfide + 2 5'-deoxyadenosine + 2 L-methionine + 2 reduced [2Fe-2S]-[ferredoxin] [RHEA:16585]
  Cofactors: [4Fe-4S] cluster
  Location: Cytoplasm
  Evidence for the pathway: by sequence model
